AIIB/b3 integrin
Type: complex
Organism: Homo sapiens
Identifier: SIGNOR-C173
Members: ITGB3, ITGA2B

Targets:
1. AIIB/b3 integrin (complex) up-regulates Cell_adhesion (phenotype) (indirect). PMID 25388208
2. AIIB/b3 integrin (complex) up-regulates the activity of PTK2 (indirect). PMID 15688067
3. AIIB/b3 integrin (complex) up-regulates Platelet_Adhesion (phenotype) (indirect). PMID 25297919
4. AIIB/b3 integrin (complex) up-regulates Platelet_aggregation (phenotype) (indirect). PMID 18278053
5. AIIB/b3 integrin (complex) up-regulates the activity of FGA by binding. PMID 16418530
6. AIIB/b3 integrin (complex) up-regulates the activity of FGB by binding. PMID 16418530
7. AIIB/b3 integrin (complex) up-regulates the activity of FGG by binding. PMID 16418530
8. AIIB/b3 integrin (complex) up-regulates the activity of PTPN1 by binding. PMID 16115959